3,4-dichloroaniline
Mesocricetus auratus, Comparative Toxicogenomics Database, MeSH C014464

Interactions in context:
- NAT2 protein results in increased acetylation of 3,4-dichloroaniline (PMID 15627487)
